Reaction: 3-hydroxy-(5Z)-hexenoyl-CoA + NAD(+) = 3-oxo-(5Z)-hexenoyl-CoA + NADH
Not balanced or not checked.
Compounds:
- 3-hydroxy-(5Z)-hexenoyl-CoA (MNXM1091788; biggM:3hh5coa)
- NAD(+) (MNXM8; chebi:57540), C21H26N7O14P2, charge -1, SMILES NC(=O)C1=CC=C[N+]([C@@H]2O[C@H](COP(=O)([O-])OP(=O)([O-])OC[C@H]3O[C@@H](N4C=NC5=C4N=CN=C5N)[C@H](O)[C@@H]3O)[C@@H](O)[C@H]2O)=C1
- 3-oxo-(5Z)-hexenoyl-CoA (MNXM1091878; biggM:3oh5coa)
- NADH (MNXM10; chebi:57945), C21H27N7O14P2, charge -2, SMILES NC(=O)C1=CN([C@@H]2O[C@H](COP(=O)([O-])OP(=O)([O-])OC[C@H]3O[C@@H](N4C=NC5=C4N=CN=C5N)[C@H](O)[C@@H]3O)[C@@H](O)[C@H]2O)C=CC1

The same reaction in each source database:
- BiGG: H+ + Nicotinamide adenine dinucleotide - reduced + 3-oxo-(5Z)-hexenoyl-CoA = Nicotinamide adenine dinucleotide + 3-hydroxy-(5Z)-hexenoyl-CoA

Names: 3-hydroxacyl-CoA dehydrogenase (6:1 3-hydroxy-(5Z))

Source identifiers: BiGG HADH61_3H5Z_m
MetaNetX MNXR158062
